Glycan: (GlcNAc)1 (LRha)1 (LRha2Chloro)1
KEGG glycan G08755

[Properties]
  Mass: 531.9
  Composition: (GlcNAc)1 (LRha)1 (LRha2Chloro)1

[Cross-references]
  CCSD
  GlyTouCan: G15799PF
  JCGGDB: JCGG-STR014227
